Reaction: 2,4,6/3,5-Pentahydroxycyclohexanone + NAD+ <=> 3-Dehydro-scyllo-inosose + NADH + H+
KEGG reaction R11770

[Equation]
2,4,6/3,5-Pentahydroxycyclohexanone + NAD+ <=> 3-Dehydro-scyllo-inosose + NADH + H+

[Compounds]
- NAD+ (C00003, C21H28N7O14P2)
- NADH (C00004, C21H29N7O14P2)
- H+ (C00080, H)
- 2,4,6/3,5-Pentahydroxycyclohexanone (C00691, C6H10O6)
- 3-Dehydro-scyllo-inosose (C21643, C6H8O6)

[Substrate-product pairs]
- 2,4,6/3,5-Pentahydroxycyclohexanone / 3-Dehydro-scyllo-inosose (RC00182)

[Pathways]
- Inositol phosphate metabolism (map00562)
- Metabolic pathways (map01100)

[Enzymes]
- (EC 1.1.1.-)

[Orthologs]
- scyllo-inosose 3-dehydrogenase (iolM, K22231)

[Comment]
- scyllo-inosose 3-dehydrogenase
